RPR1 (SGD:S000006490)
GO-CAM causal activity model. Organism: Saccharomyces cerevisiae S288C.

Annotated activities:
- RPR1 acts in tRNA processing [mutant phenotype: PMID 1990278]
- RPR1 acts in intronic box C/D snoRNA processing [direct assay: PMID 18713869]
Other statements:
- RPR1 (contributes to ribonuclease P activity) [direct assay: PMID 9620854]
- RPR1 (part of nucleolar ribonuclease P complex) [direct assay: PMID 19095620]